Pathway figure: Molecular mechanism(s) of regulation(s) of c-MET/HGF signaling in head and neck cancer
Paper: Molecular mechanism(s) of regulation(s) of c-MET/HGF signaling in head and neck cancer. Sibi Raj, et al. Mol Cancer. 2022;21:31. PMC8790852, F1
Possible Homo sapiens genes, matched automatically to the figure's text: HGF, EGFR, SRC, CTNNB1, GRB2, PLCG1, STAT3, GAB1, CRK, MTOR, CD44
Possible Mus musculus genes, matched automatically to the figure's text: Hgf, Egfr, Src, Ctnnb1, Grb2, Plcg1, ras, Stat3, Gab1, Crk, Mtor, Cd44

Caption: Different downstream signaling pathways activated through c-MET and its interactive other membrane receptors. HGF released through tumor associated fibroblast cells in microenvironment binds to c-MET and activates it through autophosphorylation of tyrosines Y1234 and Y1235 within the activation loop of the kinase domain and subsequent phosphorylation of tyrosines Y1349 and Y1356 near the -COOH terminus. Major adapter proteins and direct kinase substrates activated downstream in the c-MET pathway include growth factor receptor-bound protein 2 (GRB2), Grb2-associated adaptor protein 1 (GAB1), phosphatidylinositol 3-kinase (PI3K), son of sevenless (SOS), rat sarcoma oncogene homolog (RAS), mitogen-activated protein kinase (MAPK), signal transducer and activator of transcription 3/5 (STAT 3/5), SRC, SRC homology protein tyrosine phosphatase 2 (SHP2), SRC homology domain c-terminal adaptor homolog (SHC), phospholipase c-γ (PLC), Ras-related C3 botulinum toxin substrate 1 (RAC1), p21-activated kinase (PAK), focal adhesion kinase (FAK), AKT, and mammalian target of rapamycin (mTOR). Crosstalk between c-MET and various membrane protein partners, including the epidermal growth factor receptor (EGFR), the plexin B family, α6β4 integrin, and CD44, results in additional signaling response modulation
